Curated chemical-gene interactions, Comparative Toxicogenomics Database
Organism: Mus musculus

The compound results in increased expression of mRNA:
- Acaca, Acly, Ccl2, Ccr2, Cd36, Cpt1a, Crp, Cs, Fasn, Gpam, Ifng, Il1a, Il6, Nfkb1, Scd1, Srebf1, Tlr4, Tnf (PMID 27503388)

The compound results in decreased expression of mRNA:
- Defb1, Muc2, Pla2g2a, Reg3g, Retnlb (PMID 27503388)

The compound results in decreased activity of protein:
- Cyp2c29, CYP2C9, Cyp2d22, CYP3A4 (PMID 18420780)

The compound results in increased expression of protein:
- Cxcr4 (PMID 19502290)

Interactions in context:
- [Penicillin G co-treated with the compound] results in increased expression of ACACA mRNA (PMID 27503388)
- [Penicillin G co-treated with the compound] results in increased expression of ACLY mRNA (PMID 27503388)
- [Penicillin G co-treated with the compound] results in increased expression of CCL2 mRNA (PMID 27503388)
- [Penicillin G co-treated with the compound] results in increased expression of CCR2 mRNA (PMID 27503388)
- [Penicillin G co-treated with the compound] results in increased expression of CD36 mRNA (PMID 27503388)
- [Penicillin G co-treated with the compound] results in increased expression of CPT1A mRNA (PMID 27503388)
- [Penicillin G co-treated with the compound] results in increased expression of CRP mRNA (PMID 27503388)
- [Penicillin G co-treated with the compound] results in increased expression of CS mRNA (PMID 27503388)
- [Penicillin G co-treated with the compound] results in decreased expression of DEFB1 mRNA (PMID 27503388)
- [Penicillin G co-treated with the compound] results in increased expression of DGAT1 mRNA (PMID 27503388)
- [Penicillin G co-treated with the compound] results in increased expression of DGAT2 mRNA (PMID 27503388)
- [Penicillin G co-treated with the compound] results in increased expression of FABP1 mRNA (PMID 27503388)
- [Penicillin G co-treated with the compound] results in increased expression of FASN mRNA (PMID 27503388)
- [Penicillin G co-treated with the compound] results in increased expression of GPAM mRNA (PMID 27503388)
- [Penicillin G co-treated with the compound] results in increased expression of IFNG mRNA (PMID 27503388)
- [Penicillin G co-treated with the compound] results in increased expression of IL1A mRNA (PMID 27503388)
- [Penicillin G co-treated with the compound] results in increased expression of IL6 mRNA (PMID 27503388)
- [Penicillin G co-treated with the compound] results in increased expression of LBP mRNA (PMID 27503388)
- [Penicillin G co-treated with the compound] results in increased expression of MTTP mRNA (PMID 27503388)
- [Penicillin G co-treated with the compound] results in decreased expression of MUC2 mRNA (PMID 27503388)
- [Penicillin G co-treated with the compound] results in increased expression of NFKB1 mRNA (PMID 27503388)
- [Penicillin G co-treated with the compound] results in decreased expression of REG3G mRNA (PMID 27503388)
- [Penicillin G co-treated with the compound] results in decreased expression of RETNLB mRNA (PMID 27503388)
- [Penicillin G co-treated with the compound] results in increased expression of SCD1 mRNA (PMID 27503388)
- the compound inhibits the reaction [SLC22A7 protein results in increased uptake of Glutarates] (PMID 12065749)
- [Penicillin G co-treated with the compound] results in increased expression of SLC27A2 mRNA (PMID 27503388)
- [Penicillin G co-treated with the compound] results in increased expression of SREBF1 mRNA (PMID 27503388)
- [Penicillin G co-treated with the compound] results in increased expression of TLR4 mRNA (PMID 27503388)
- [Penicillin G co-treated with the compound] results in increased expression of TNF mRNA (PMID 27503388)

Effects on cell and tissue processes:
- the compound affects cellular triglyceride homeostasis, in Liver (PMID 27503388)
- [Penicillin G co-treated with the compound] affects cellular triglyceride homeostasis, in Liver (PMID 27503388)
- the compound results in increased inflammatory response, in Serum (PMID 27503388)
- [Penicillin G co-treated with the compound] results in increased inflammatory response, in Serum (PMID 27503388)
- [Dexamethasone results in increased oxidative demethylation] which results in decreased methylation of the compound, in Microsomes, Liver (PMID 22499231)
- [Plant Preparations results in increased oxidative demethylation] which results in decreased methylation of the compound, in Microsomes, Liver (PMID 22499231)
- the compound results in decreased response to symbiotic bacterium, in Cecum (PMID 27503388)
- [Penicillin G co-treated with the compound] results in decreased response to symbiotic bacterium, in Cecum (PMID 27503388)
- the compound results in increased triglyceride biosynthetic process, in Liver (PMID 27503388)
- [Penicillin G co-treated with the compound] results in increased triglyceride biosynthetic process, in Liver (PMID 27503388)

Compound: Erythromycin (MeSH D004917)
